Peptidase T1B
Organism: Homo sapiens
Source: UniProt family, family

Members (11):
1. PSMB1, PSMB10, PSMB11, PSMB2, PSMB3, PSMB4, PSMB5, PSMB6, PSMB7, PSMB8, PSMB9